Reaction: Maltose + H2O + ATP <-> Maltose + Phosphate + ADP (SABIO-RK)

Thermococcus litoralis: maltose-transporting ATPase (EC 7.5.2.1), malK (Q9YGA6). Source: Molecular and biochemical analysis of MalK, the ATP-hydrolyzing subunit of the trehalose/maltose transport system of the hyperthermophilic archaeon Thermococcus litoralis (PMID 10400644).
  - ATP + H2O + Maltose => Maltose + ADP + Phosphate; rate law Michaelis-Menten; recombinant; pH 7.5, 80 °C; concentration(unknown compound) 0.02 mg/ml, concentration(ATP) 7e-05 to 0.001 M, Km(ATP) 0.000155 M, Vmax 9.167e-06 mol s^-1 g^-1
  - ATP + Maltose + H2O => Maltose + ADP + Phosphate; rate law Competitive product inhibition; recombinant; pH 7.5, 80 °C; concentration(unknown compound) 0.02 mg/ml, Ki(ADP) 0.00023 M, concentration(ATP) 0.001 M
  - ATP + Maltose + H2O => Maltose + Phosphate + ADP; inhibited by Adenosine 5-O-(3-thiotriphosphate); rate law Competitive inhibition; recombinant; pH 7.5, 80 °C; concentration(ATP) 0.001 M, Ki(Adenosine 5-O-(3-thiotriphosphate)) 0.00023 M, concentration(unknown compound) 0.02 mg/ml